Pathway: tricarboxylic acid cycle
Organism: Candida albicans (strain SC5314 / ATCC MYA-2876) (Yeast)

Class: Carbohydrate metabolism

Sub-pathway: isocitrate from oxaloacetate
Step 2 of 2: Aconitate hydratase, mitochondrial, gene ACO1 (CAALFM_CR08210CA), UniProt P82611, EC 4.2.1.3
  citrate = D-threo-isocitrate [RHEA:10336]
  Cofactors: [4Fe-4S] cluster
  Location: Mitochondrion
  Function: Catalyzes the isomerization of citrate to isocitrate via cis-aconitate, a step in the citric acid cycle.
